GUT2, glycerol-3-phosphate dehydrogenase (Saccharomyces cerevisiae S288c)

Lipid-related gene in the LIPID MAPS Proteome Database (LMP006907). Gene ID 854651. UniProt P32191.

Synonyms: -
EC Number: 1.1.5.3
Catalytic Activity: sn-glycerol 3-phosphate + a quinone = glycerone phosphate + a quinol.
Cofactor: Name=FAD; Xref=ChEBI:CHEBI:57692;
Pathway: Polyol metabolism; glycerol degradation via glycerol kinase pathway; glycerone phosphate from sn-glycerol 3-phosphate (anaerobic route): step 1/1.
Similarity: Belongs to the FAD-dependent glycerol-3-phosphate dehydrogenase family. {ECO:0000305}.
Subcellular Location: Mitochondrion inner membrane {ECO:0000269 PubMed:11502169}.
KEGG pathways: Glycerophospholipid metabolism
BioCyc pathways: glycerol-3-phosphate shuttle
GO function: glycerol-3-phosphate dehydrogenase activity (IDA); sn-glycerol-3-phosphate:ubiquinone-8 oxidoreductase activity (IEA)
GO process: glycerol-3-phosphate metabolic process (IEA); glycerol catabolic process (IEA); glycerol metabolic process (IMP); NADH oxidation (IDA); replicative cell aging (IMP)
GO component: glycerol-3-phosphate dehydrogenase complex (IEA); integral component of mitochondrial outer membrane (IDA); mitochondrial inner membrane (IEA); mitochondrion (IDA)
Domains: FAD dependent oxidoreductase; FAD-dependent glycerol-3-phosphate dehydrogenase